# CDC34
Type: protein
Organism: Homo sapiens
Identifier: P49427
Protein name: Ubiquitin-conjugating enzyme E2 R1

Targets:
CDC34 up-regulates the activity of SCF-FBW2 (complex) by binding. PMID 25425648
CDC34 up-regulates the activity of SCF-FBW7 (complex) by binding. PMID 25425648
CDC34 up-regulates the activity of SCF-SKP2 (complex) by binding. PMID 25425648
CDC34 up-regulates the activity of SCF-betaTRCP (complex) by binding. PMID 25425648